Automatic matches of the figure's words to Homo sapiens gene names (unchecked): BAS, MDM4, MDM2, EBP, EGFR

Caption: The dual roles of SBAs in colon cells: anticancer and cancer-promoting effects. (A) Anticancer effects of SBAs in colorectal cancer (CRC): LCA inhibits inflammatory signals and activates p53, which binds to MDM4 and MDM2, thereby preventing cell proliferation. DCA induces the expression of apoptosis-related genes (GADD153, AP-1, and C/EBP), key regulators of the cell cycle and apoptosis. UDCA suppresses c-Myc expression, promotes endocytosis and degradation of EGFR, and blocks PI3K, MAPK, or cAMP pathways to induce apoptosis. Partially inhibits DCA-induced apoptosis by disrupting the EGFR/Raf-1/ERK signaling pathway. Both UDCA and TUDCA inhibit interleukin β1, NF-κB, and AP-1 activation. (B) Cancer-promoting effects of SBAs in CRC development: DCA and LCA are major pathogenic factors that activate signaling pathways such as PI3K-AKT, NF-κB, NADH/NADPH oxidase, and PLA2, leading to ROS generation, DNA damage, and inflammatory responses. LCA: activates Erk1/2, which suppresses STAT3 phosphorylation, inducing IL-8 and miRNA-21 expression, thereby contributing to tumor progression
Paper: Carcinogenic and anticancer activities of microbiota-derived secondary bile acids. Mobina Kouhzad, et al. Front Oncol. 2025;15(NA). PMC11813773, F2
Pathway figure: Dual roles of SBAs in colon cells: anticancer and cancer-promoting effects
